MNXR173398: R06010

Reaction: alpha-D-galactose (MNXM1364486) + GM2 (MNXM727115) = GM1 (MNXM727104) + H2O (WATER)
Not balanced or not checked.
Compounds:
- alpha-D-galactose (MNXM1364486; chebi:28061), C6H12O6, charge 0, SMILES OC[C@H]1O[C@H](O)[C@H](O)[C@@H](O)[C@H]1O
- GM2 (MNXM727115; seedM:cpd02996), C50H85N3O26*, charge -1, SMILES [*]C(=O)N[C@@H](CO[C@@H]1O[C@H](CO)[C@@H](O[C@@H]2O[C@H](CO)[C@H](O[C@@H]3O[C@H](CO)[C@H](O)[C@H](O)[C@H]3NC(C)=O)[C@H](O[C@]3(C(=O)[O-])C[C@H](O)[C@@H](NC(C)=O)[C@H]([C@H](O)[C@H](O)CO)O3)[C@H]2O)[C@H](O)[C@H]1O)[C@H](O)/C=C/CCCCCCCCCCCCC
- GM1 (MNXM727104; seedM:cpd12640), C56H95N3O31*, charge -1, SMILES [*]C(=O)N[C@@H](CO[C@@H]1O[C@H](CO)[C@@H](O[C@@H]2O[C@H](CO)[C@H](O[C@@H]3O[C@H](CO)[C@H](O)[C@H](O[C@@H]4O[C@H](CO)[C@H](O)[C@H](O)[C@H]4O)[C@H]3NC(C)=O)[C@H](O[C@]3(C(=O)[O-])C[C@H](O)[C@@H](NC(C)=O)[C@H]([C@H](O)[C@H](O)CO)O3)[C@H]2O)[C@H](O)[C@H]1O)[C@H](O)/C=C/CCCCCCCCCCCCC
- H2O (WATER; mnx:WATER), H2O, charge 0, SMILES [H]O[H]
EC numbers: 3.2.1.23 (beta-galactosidase)

The same reaction in each source database:
- ModelSEED rxn15484 (R06010; D-Galactosyl-N-acetyl-D-galactosaminyl-(N-acetylneuraminyl)-D- galactosyl-D-glucosylceramide galactohydrolase): H2O + GM1 = alpha-D-Galactose + GM2
